Glipr1l1 (MGI:MGI:1916536)
Organism: Mus musculus
Type: Gene Ontology causal activity model

Annotated activities:
- Glipr1l1 acts causally upstream of or within binding of sperm to zona pellucida [mutant phenotype: PMID 8260598]
- Glipr1l1 has no recorded molecular function [no data found: GO_REF:0000015]
Other statements:
- Glipr1l1 (located in acrosomal vesicle) [direct assay: PMID 20219979]
- Glipr1l1 (located in sperm head-tail coupling apparatus) [direct assay: PMID 20219979]